One subsystem of iYali, a genome-scale metabolic model of Yarrowia lipolytica: 5 reactions and 5 genes.

1. saccharopine dehydrogenase (NADP, L-glutamate forming), EC 1.5.1.10
   H+ + L-allysine + L-glutamate + NADPH -> H2O + L-saccharopine + NADP(+)  (cytoplasm)
   Genes: YALI0D22891g
   Evidence: PMID 3123231
   Note: Reaction included due to orthology and bidirectional BLAST with S. cerevisiae gene, added by getModelFromHomology

2. saccharopine dehydrogenase (NAD, L-lysine forming), EC 1.5.1.7
   H2O + L-saccharopine + NAD -> 2-oxoglutarate + H+ + L-lysine + NADH  (cytoplasm)
   Genes: YALI0B15444g
   Evidence: PMID 3928261
   Note: Reaction included due to orthology and bidirectional BLAST with S. cerevisiae gene, added by getModelFromHomology

3. 2-oxoadipate dehydrogenase, EC 1.3.8.6
   2-oxoadipic acid + CoA + NAD -> glutaryl-CoA + CO2 + NADH  (mitochondrion)
   Genes: YALI0F23749g
   Note: Manual curation from iYali4

4. crotonyl-CoA hydratase, EC 4.2.1.17
   crotonoyl-CoA + H2O <-> (S)-3-hydroxybutanoyl-CoA  (mitochondrion)
   Genes: YALI0B10406g
   Note: Manual curation from iYali4

5. (S)-3-Hydroxybutanoyl-CoA oxidoreductase, EC 1.1.1.35
   (S)-3-hydroxybutanoyl-CoA + NAD -> acetoacetyl-CoA + H+ + NADH  (mitochondrion)
   Genes: YALI0C08811g
   Note: Manual curation from iYali4

Genes: YALI0B15444g, YALI0D22891g, YALI0F23749g, YALI0B10406g, YALI0C08811g

Subsystem: Lysine degradation